Nogales2020 - Genome-scale metabolic network of Pseudomonas putida (iJN1462) (BioModels BIOMD0000001093): Arginine and proline metabolism
Organism: Pseudomonas putida
45 reactions and 58 genes.
The model assigns no subsystems; reactions are grouped by the KEGG pathway of their KEGG reaction, so a group may be only a fragment of its pathway.

1. Acetylornithine deacetylase (ACODA), EC 3.5.1.16, 3.5.1.14
   N2-Acetyl-L-ornithine + H2O → Acetate + Ornithine  (cytosol)
   Genes: argE [PP_5186] or argJ [PP_1346]

2. Ornithine carbamoyltransferase (OCBT), EC 2.1.3.3
   Carbamoyl phosphate + Ornithine → L-Citrulline + H+ + Phosphate  (cytosol)
   Genes: argF [PP_1079] and arcB [PP_1000]

3. Argininosuccinate synthase (ARGSS), EC 6.3.4.5
   L-Aspartate + ATP + L-Citrulline → AMP + N(omega)-(L-Arginino)succinate + H+ + Diphosphate  (cytosol)
   Genes: argG [PP_1088]

4. Argininosuccinate lyase (ARGSL), EC 4.3.2.1
   N(omega)-(L-Arginino)succinate ⇌ L-Arginine + Fumarate  (cytosol)
   Genes: argH [PP_0184]

5. Arginine deiminase (ARGDr), EC 3.5.3.6
   L-Arginine + H2O → L-Citrulline + Ammonium  (cytosol)
   Genes: arcA [PP_1001]

6. Arginine decarboxylase (ARGDC), EC 4.1.1.19
   L-Arginine + H+ → Agmatine + CO2  (cytosol)
   Genes: speA [PP_0567]

7. Agmatine deaminase (AGMDA), EC 3.5.3.12
   Agmatine + H2O → N-Carbamoylputrescine + H+ + Ammonium  (cytosol)
   Genes: aguA [PP_0266]

8. Agmatinase (AGMT), EC 3.5.3.11
   Agmatine + H2O → Putrescine + Urea  (cytosol)
   Genes: speB [PP_2196]

9. Carboxyspermidine dehydrogenase (CSPMDDH), EC 1.5.1.43
   L-Aspartate 4-semialdehyde + H+ + NADPH + Putrescine → Carboxyspermidine + H2O + NADP+  (cytosol)
   Genes: PP_2928

10. Carboxynorspermidine decarboxylase (CSPMDDC), EC 4.1.1.96
   Carboxyspermidine + H+ → CO2 + Spermidine  (cytosol)
   Genes: nspC [PP_2929]

11. Putrescine Transaminase (PTRCTA), EC 2.6.1.29, 2.6.1.82
   2-Oxoglutarate + Putrescine → 4-Aminobutanal + L-Glutamate  (cytosol)
   Genes: spuC-II [PP_5182] or spuC-I [PP_2180]

12. Aminobutyraldehyde dehydrogenase (ABUTD), EC 1.2.1.19, 1.2.1.3, 1.2.1.-
   4-Aminobutanal + H2O + NAD+ → 4-Aminobutanoate + 2 H+ + NADH  (cytosol)
   Genes: kauB [PP_5278] or patD [PP_1481] or prr [PP_2801]

13. Acetylornithine transaminase (ACOTA), EC 2.6.1.11
   N2-Acetyl-L-ornithine + 2-Oxoglutarate ⇌ N-Acetyl-L-glutamate 5-semialdehyde + L-Glutamate  (cytosol)
   Genes: astC [PP_4481]

14. N-acetyl-g-glutamyl-phosphate reductase (AGPR), EC 1.2.1.38
   N-Acetyl-L-glutamate 5-semialdehyde + NADP+ + Phosphate ⇌ N-Acetyl-L-glutamyl 5-phosphate + H+ + NADPH  (cytosol)
   Genes: PP_3633 or argC [PP_0432]

15. Glutamine synthetase (GLNS_copy1), EC 6.3.1.2
   ATP + L-Glutamate + Ammonium → ADP + L-Glutamine + H+ + Phosphate  (cytosol)
   Genes: glnA [PP_5046]

16. Glutamate 5-kinase (GLU5K), EC 2.7.2.11
   ATP + L-Glutamate → ADP + L-Glutamate 5-phosphate  (cytosol)
   Genes: proB [PP_0691]

17. Glutamate-5-semialdehyde dehydrogenase (G5SD_copy1), EC 1.2.1.41
   L-Glutamate 5-phosphate + H+ + NADPH → L-Glutamate 5-semialdehyde + NADP+ + Phosphate  (cytosol)
   Genes: proA [PP_4811]

18. L-glutamate 5-semialdehyde dehydratase (spontaneous) (G5SADs)
   L-Glutamate 5-semialdehyde → 1-Pyrroline-5-carboxylate + H2O + H+  (cytosol)
   Genes: PP_s0001

19. 1-pyrroline-5-carboxylate dehydrogenase (P5CD), EC 1.5.1.12, 1.2.1.88
   1-Pyrroline-5-carboxylate + 2 H2O + NAD+ → L-Glutamate + H+ + NADH  (cytosol)
   Genes: putA [PP_4947]

20. Glutamate dehydrogenase  NAD (GLUDxi), EC 1.4.1.3, 1.4.1.2, 1.4.1.4
   L-Glutamate + H2O + NAD+ ⇌ 2-Oxoglutarate + H+ + NADH + Ammonium  (cytosol)
   Genes: gdhB [PP_2080]

21. Glutamate dehydrogenase (NADP) (GLUDy), EC 1.4.1.13, 1.4.1.3, 1.4.1.4
   L-Glutamate + H2O + NADP+ ⇌ 2-Oxoglutarate + H+ + NADPH + Ammonium  (cytosol)
   Genes: gdhA [PP_0675]

22. Succinylornithine transaminase (SOTA), EC 2.6.1.81
   2-Oxoglutarate + N2-Succinyl-L-ornithine → L-Glutamate + N2-Succinyl-L-glutamate 5-semialdehyde  (cytosol)
   Genes: astC [PP_4481]

23. Glutamine synthetase (GLNS_copy2), EC 6.3.1.2
   ATP + L-Glutamate + Ammonium → ADP + L-Glutamine + H+ + Phosphate  (cytosol)
   Genes: glnA [PP_5046]

24. N-acetylglutamate synthase (ACGS), EC 2.3.1.1
   Acetyl-CoA + L-Glutamate → N-Acetyl-L-glutamate + CoA + H+  (cytosol)
   Genes: argA [PP_5185]

25. Acetylglutamate kinase (ACGK), EC 2.7.2.8
   N-Acetyl-L-glutamate + ATP → N-Acetyl-L-glutamyl 5-phosphate + ADP  (cytosol)
   Genes: argB [PP_5289]

26. Succinylglutamic semialdehyde dehydrogenase (SGSAD), EC 1.2.1.71
   H2O + NAD+ + N2-Succinyl-L-glutamate 5-semialdehyde → 2 H+ + NADH + N2-Succinyl-L-glutamate  (cytosol)
   Genes: astD [PP_4478]

27. Succinylglutamate desuccinylase (SGDS), EC 3.5.1.96
   H2O + N2-Succinyl-L-glutamate → L-Glutamate + Succinate  (cytosol)
   Genes: astE [PP_4475]

28. Pyrroline-5-carboxylate reductase (P5CR), EC 1.5.1.2
   1-Pyrroline-5-carboxylate + 2 H+ + NADPH → NADP+ + L-Proline  (cytosol)
   Genes: proI [PP_5095] or proC [PP_3778]

29. Proline dehydrogenase (PROD2), EC 1.5.-.-, 1.5.99.8
   FAD + L-Proline → 1-Pyrroline-5-carboxylate + FADH2 + H+  (cytosol)
   Genes: putA [PP_4947]

30. PUTA3, EC 1.5.1.12, 1.2.1.88
   L-Glutamate 5-semialdehyde + H2O + NAD+ → L-Glutamate + 2 H+ + NADH  (cytosol)
   Genes: putA [PP_4947]

31. Glutamate-5-semialdehyde dehydrogenase (G5SD_copy2), EC 1.2.1.41
   L-Glutamate 5-phosphate + H+ + NADPH ⇌ L-Glutamate 5-semialdehyde + NADP+ + Phosphate  (cytosol)
   Genes: proA [PP_4811]

32. Urease (UREA), EC 3.5.1.5
   H2O + 2 H+ + Urea → CO2 + 2 Ammonium  (cytosol)
   Genes: ureA [PP_2843] and ureB [PP_2844] and ureC [PP_2845] and ureD [PP_2842] and ureE [PP_2846] and ureF [PP_2848] and ureG [PP_2849] and ureJ [PP_2847]

33. L Arginine pyruvate transaminase (ARUH), EC 2.6.1.84
   L-Arginine + Pyruvate ⇌ 2-Oxoarginine + L-Alanine  (cytosol)
   Genes: aruH [PP_3721]

34. Oxoarginine decarboxylase (OARGDC), EC 4.1.1.75
   2-Oxoarginine + H+ → CO2 + 4-Guanidinobutanal  (cytosol)
   Genes: PP_1394 or aruI [PP_3723]

35. 4 Guanidinobutanoate (GDBTALDH), EC 1.2.1.54
   4-Guanidinobutanal + H2O + NAD+ → 4 Guanidinobutanoate + 2 H+ + NADH  (cytosol)
   Genes: kauB [PP_5278]

36. 4-Guanidinobutanoate amidinohydrolase (GUDBUTNAH), EC 3.5.3.7
   4 Guanidinobutanoate + H2O → 4-Aminobutanoate + Urea  (cytosol)
   Genes: PP_4523

37. Arginine deiminase (ARGDI), EC 3.5.3.6
   L-Arginine + H2O + H+ → L-Citrulline + Ammonium  (cytosol)
   Genes: arcA [PP_1001]

38. Arginine succinyltransferase (AST), EC 2.3.1.109
   L-Arginine + Succinyl-CoA → CoA + H+ + N2-Succinyl-L-arginine  (cytosol)
   Genes: astA-I [PP_4479] and astA-II [PP_4480]

39. Succinylarginine dihydrolase (SADH), EC 3.5.3.23
   2 H2O + 2 H+ + N2-Succinyl-L-arginine → CO2 + 2 Ammonium + N2-Succinyl-L-ornithine  (cytosol)
   Genes: astB [PP_4477]

40. Ornithine cyclodeaminase (ORNCD), EC 4.3.1.12
   Ornithine → Ammonium + L-Proline  (cytosol)
   Genes: PP_3190 or PP_3533 or ocd [PP_4431]

41. Ornithine Decarboxylase (ORNDC), EC 4.1.1.17
   H+ + Ornithine → CO2 + Putrescine  (cytosol)
   Genes: speC [PP_0864]

42. Arginine decarboxylase (ARGDCpp), EC 4.1.1.19
   L-Arginine + H+ → Agmatine + CO2  (periplasm)
   Genes: speA [PP_0567]

43. Carbamate kinase (CBMKr), EC 2.7.2.2
   ATP + CO2 + Ammonium ⇌ ADP + Carbamoyl phosphate + 2 H+  (cytosol)
   Genes: arcC [PP_0999]

44. Gamma-glutamyl-gamma-aminobutyric acid hydrolase (GGGABAH), EC 3.5.1.94
   Gamma-glutamyl-gamma aminobutyric acid + H2O → 4-Aminobutanoate + L-Glutamate  (cytosol)
   Genes: PP_3598 or PP_5298 or spuA [PP_2179] or PP_1842

45. Glutaminase (GLUNpp), EC 6.3.5.2, 4.3.3.6, 6.3.5.5, 1.4.7.1, 6.3.5.4, 3.5.1.2, 6.3.4.2, 1.4.1.13, 3.5.1.38
   L-Glutamine + H2O → L-Glutamate + Ammonium  (periplasm)
   Genes: ansB [PP_2453]

Genes: argE, argJ, astC, arcA, speA, argH, argG, aruH, arcC, nspC, PP_2928, PP_s0001, proA, kauB, PP_3598, PP_5298, spuA, PP_1842, glnA, proB, gdhB, gdhA, ansB, PP_4523, PP_1394, aruI, argF, arcB, PP_3190, PP_3533, ocd, speC, putA, proI, proC, spuC-II, spuC-I, astB, astE, astD, ureA, ureB, ureC, ureD, ureE, ureF, ureG, ureJ, patD, prr, argB, argA, aguA, speB, PP_3633, argC, astA-I, astA-II